Thermodynamics of the reactions of succinyldiaminopimelate transaminase (EC 2.6.1.17), NIST TECRDB

N-succinyl-2-L-amino-6-oxoheptanedioate(aq) + L-glutamate(aq) = N-succinyl-L-2,6-diaminoheptanedioate(aq) + 2-oxoglutarate(aq)
  Peterkofsky B.; Methods Enzymol.; 5 853 (1962). Method: spectrophotometry. Buffer: Tris.
  - K' 1.2, T 310.15 K, pH 8, rating C